beta-D-galactosyl-(1->3)-N-acetyl-beta-D-galactosaminide alpha-2,3-sialyltransferase
Rhea reaction RHEA:18021

Enzyme classification: EC 2.4.3.2, beta-D-galactosyl-(1->3)-N-acetyl-beta-D-galactosaminide alpha-2,3-sialyltransferase
Equation: a ganglioside GM1 (d18:1(4E)) + CMP-N-acetyl-beta-neuraminate = a ganglioside GD1a (d18:1(4E)) + CMP + H(+)
Participants:
- a ganglioside GM1 (d18:1(4E)) [α-N-acetylneuraminosyl-(2→3)-[β-D-galactosyl-(1→3)-N-acetyl-β-D-galactosaminyl-(1→4)]-β-D-galactosyl-(1→4)-β-D-glucosyl-(1↔1')--N-acylsphingosine(1−)]: CHEBI:77709; formula C56H95N3O31R, charge -1; SMILES *C(=O)N[C@@H](CO[C@@H]1O[C@H](CO)[C@@H](O[C@@H]2O[C@H](CO)[C@H](O[C@@H]3O[C@H](CO)[C@H](O)[C@H](O[C@@H]4O[C@H](CO)[C@H](O)[C@H](O)[C@H]4O)[C@H]3NC(C)=O)[C@H](O[C@]3(C(=O)[O-])C[C@H](O)[C@@H](NC(C)=O)[C@H]([C@H](O)[C@H](O)CO)O3)[C@H]2O)[C@H](O)[C@H]1O)[C@H](O)/C=C/CCCCCCCCCCCCC
- CMP-N-acetyl-beta-neuraminate [CMP-N-acetyl-β-neuraminate(2−)]: CHEBI:57812; formula C20H29N4O16P, charge -2; SMILES CC(=O)N[C@H]1[C@H]([C@H](O)[C@H](O)CO)O[C@](OP(=O)([O-])OC[C@H]2O[C@@H](n3ccc(N)nc3=O)[C@H](O)[C@@H]2O)(C(=O)[O-])C[C@@H]1O
- a ganglioside GD1a (d18:1(4E)) [α-N-acetylneuraminosyl-(2→3)-β-D-galactosyl-(1→3)-N-acetyl-β-D-galactosaminyl-(1→4)-[α-N-acetylneuraminosyl-(2→3)]-β-D-galactosyl-(1→4)-β-D-glucosyl-(1↔1')-N-acylsphingosine(2−)]: CHEBI:78445; formula C67H111N4O39R, charge -2; SMILES *C(=O)N[C@@H](CO[C@@H]1O[C@H](CO)[C@@H](O[C@@H]2O[C@H](CO)[C@H](O[C@@H]3O[C@H](CO)[C@H](O)[C@H](O[C@@H]4O[C@H](CO)[C@H](O)[C@H](O[C@]5(C(=O)[O-])C[C@H](O)[C@@H](NC(C)=O)[C@H]([C@H](O)[C@H](O)CO)O5)[C@H]4O)[C@H]3NC(C)=O)[C@H](O[C@]3(C(=O)[O-])C[C@H](O)[C@@H](NC(C)=O)[C@H]([C@H](O)[C@H](O)CO)O3)[C@H]2O)[C@H](O)[C@H]1O)[C@H](O)/C=C/CCCCCCCCCCCCC
- CMP [cytidine 5'-monophosphate(2−)]: CHEBI:60377; formula C9H12N3O8P, charge -2; SMILES Nc1ccn([C@@H]2O[C@H](COP(=O)([O-])[O-])[C@@H](O)[C@H]2O)c(=O)n1
- H(+) [hydron]: CHEBI:15378; formula H, charge 1; SMILES [H+]
Reaction SMILES (left to right): *C(=O)N[C@@H](CO[C@@H]1O[C@H](CO)[C@@H](O[C@@H]2O[C@H](CO)[C@H](O[C@@H]3O[C@H](CO)[C@H](O)[C@H](O[C@@H]4O[C@H](CO)[C@H](O)[C@H](O)[C@H]4O)[C@H]3NC(C)=O)[C@H](O[C@]3(C(=O)[O-])C[C@H](O)[C@@H](NC(C)=O)[C@]([H])([C@H](O)[C@H](O)CO)O3)[C@H]2O)[C@H](O)[C@H]1O)[C@H](O)/C=C/CCCCCCCCCCCCC.[H][C@@]1([C@H](O)[C@H](O)CO)O[C@](OP(=O)([O-])OC[C@H]2O[C@@H](N3C=CC(N)=NC3=O)[C@H](O)[C@@H]2O)(C(=O)[O-])C[C@H](O)[C@H]1NC(C)=O>>*C(=O)N[C@@H](CO[C@@H]1O[C@H](CO)[C@@H](O[C@@H]2O[C@H](CO)[C@H](O[C@@H]3O[C@H](CO)[C@H](O)[C@H](O[C@@H]4O[C@H](CO)[C@H](O)[C@H](O[C@]5(C(=O)[O-])C[C@H](O)[C@@H](NC(C)=O)[C@]([H])([C@H](O)[C@H](O)CO)O5)[C@H]4O)[C@H]3NC(C)=O)[C@H](O[C@]3(C(=O)[O-])C[C@H](O)[C@@H](NC(C)=O)[C@]([H])([C@H](O)[C@H](O)CO)O3)[C@H]2O)[C@H](O)[C@H]1O)[C@H](O)/C=C/CCCCCCCCCCCCC.NC1=NC(=O)N([C@@H]2O[C@H](COP(=O)([O-])[O-])[C@@H](O)[C@H]2O)C=C1.[H+]
Status: approved, chemically balanced.
Cross-references: MetaCyc 2.4.99.2-RXN; KEGG R04648
Specific form of: a ganglioside GM1 + CMP-N-acetyl-beta-neuraminate = a ganglioside GD1a + CMP + H(+) (RHEA:48260)
General form of 1 reaction(s):
- ganglioside GM1 (d18:1(4E)/18:0) + CMP-N-acetyl-beta-neuraminate = ganglioside GD1a (18:1(4E)/18:0) + CMP + H(+) (RHEA:48248)

Enzymes curated in Swiss-Prot (12 proteins, 5 organisms):
- Homo sapiens (Human): ST3GAL1, CMP-N-acetylneuraminate-beta-galactosamide-alpha-2,3-sialyltransferase 1 (Q11201; physiological direction left-to-right; curator inference; PMID:8027041); ST3GAL4, CMP-N-acetylneuraminate-beta-galactosamide-alpha-2,3-sialyltransferase 4 (Q11206; physiological direction left-to-right; experimental; PMID:8288606); ST3GAL2, CMP-N-acetylneuraminate-beta-galactosamide-alpha-2,3-sialyltransferase 2 (Q16842; physiological direction left-to-right; curator inference; PMID:8920913, PMID:9266697)
- Sus scrofa (Pig): ST3GAL1, CMP-N-acetylneuraminate-beta-galactosamide-alpha-2,3-sialyltransferase 1 (Q02745; physiological direction left-to-right; experimental; PMID:8288606)
- Mus musculus (Mouse): St3gal1, CMP-N-acetylneuraminate-beta-galactosamide-alpha-2,3-sialyltransferase 1 (P54751; physiological direction left-to-right; curator inference; PMID:8144500, PMID:8375377); St3gal2, CMP-N-acetylneuraminate-beta-galactosamide-alpha-2,3-sialyltransferase 2 (Q11204; physiological direction left-to-right; curator inference; PMID:8144500); St3gal4, CMP-N-acetylneuraminate-beta-galactosamide-alpha-2,3-sialyltransferase 4 (Q91Y74; physiological direction left-to-right; by similarity)
- Pan troglodytes (Chimpanzee): ST3GAL4, CMP-N-acetylneuraminate-beta-galactosamide-alpha-2,3-sialyltransferase 4 (P61130; physiological direction left-to-right; by similarity); ST3GAL2, CMP-N-acetylneuraminate-beta-galactosamide-alpha-2,3-sialyltransferase 2 (Q6KB58; physiological direction left-to-right; by similarity); ST3GAL1, CMP-N-acetylneuraminate-beta-galactosamide-alpha-2,3-sialyltransferase 1 (Q6KB59; physiological direction left-to-right; by similarity)
- Rattus norvegicus (Rat): St3gal4, CMP-N-acetylneuraminate-beta-galactosamide-alpha-2,3-sialyltransferase 4 (P61131; physiological direction left-to-right; by similarity); St3gal2, CMP-N-acetylneuraminate-beta-galactosamide-alpha-2,3-sialyltransferase 2 (Q11205; physiological direction left-to-right; curator inference; PMID:8144500)

Literature: PMID:438198, PMID:8180204, PMID:8920913, PMID:8288606, PMID:9266697, PMID:4351506, PMID:8375377
